MAVS-MKK7-JNK2 Defines a Novel Apoptotic Signaling Pathway during Viral Infection
MAVS-MKK7-JNK2 Defines a Novel Apoptotic Signaling Pathway during Viral Infection. Yuefeng Huang, et al. PLoS Pathog. 2014 Mar;10(3):e1004020. PMC3961361, F8

MAVS is a critical converging point of the host response to RNA virus infection. By engaging RIG-I or MDA5, MAVS forms a mitochondrial signalosome, dynamically composed of TRAF2/3/6, TRADD, TOM70, UXT-V1 and so on. This signalosome leads to the activation of TBK1 and IKK and then the ultimate induction of type 1 interferon and inflammatory cytokines, thereby establishing the antiviral state. In addition, MAVS also recruits MAPK kinase MKK7 onto the mitochondria via protein-protein interaction. MKK7 subsequently induces the phosphorylation of JNK2 at its threonine-183 and tyrosine-185 positions. Finally, JNK2 initiates cell apoptosis to sacrifice the virus-infected host cell, thereby dampening virus-induced inflammatory injury.

Possible Homo sapiens genes, matched automatically to the figure's text: MAVS, IRF3, TRAF3, TRADD, CYLD, TRAF6
